Organism: Homo sapiens

Regulation collected from pathway and interaction resources:
- Binding partners, no direction known: C1orf216 [HuRI, IntAct; PMID 25416956, 32296183]; CCDC146 [HuRI, IntAct; PMID 25416956, 29892012, 32296183]; HAUS1 [HINT, IntAct; PMID 33961781, 25416956, 29892012]; HGS [HINT, HuRI, IntAct; PMID 26871637, 25416956, 32296183]; HOXA1 [HuRI, IntAct; PMID 25416956, 32296183]; KLHL38 [HuRI, IntAct; PMID 25416956, 32296183]; KRT2 [HINT, IntAct; PMID 25910212, 36949045, 25416956, 29892012, 31515488]; KRT4 [HuRI, IntAct; PMID 25416956, 29892012, 31515488, 32296183]; KRT5 [HuRI, IntAct; PMID 25416956, 32296183]; KRT6A [HINT, HuRI, IntAct; PMID 25910212, 25416956, 29892012, 31515488, 32296183]; KRT6B [HuRI, IntAct; PMID 25416956, 32296183]; KRT6C [HuRI, IntAct; PMID 25416956, 32296183]; KRT71 [HuRI, IntAct; PMID 25416956, 32296183]; KRT79 [HINT, IntAct; PMID 36949045, 25416956, 29892012, 31515488]; KRT8 [HuRI, IntAct; PMID 25416956, 31515488, 32296183]; KRT81 [HuRI, IntAct; PMID 25416956, 29892012, 32296183]; KRT83 [HuRI, IntAct; PMID 25416956, 29892012, 32296183]; PIN1 [HuRI, IntAct; PMID 25416956, 32296183]; PSMA1 [HuRI, IntAct; PMID 25416956, 32296183]; SCNM1 [HuRI, IntAct; PMID 25416956, 29892012, 31515488, 32296183]; TXLNA [HINT, IntAct; PMID 33961781, 25416956, 29892012, 31515488]; TXLNB [HuRI, IntAct; PMID 25416956, 29892012, 31515488, 32296183]; USHBP1 [HuRI, IntAct; PMID 25416956, 32296183]; ZNF417 [HuRI, IntAct; PMID 25416956, 32296183]

Intercellular roles and location: ecm, intracellular

Target: KRT38
Identifier: O76015
Protein name: Keratin, type I cuticular Ha8